Curated chemical-gene interactions, Comparative Toxicogenomics Database (part 3 of 4)
Organism: Homo sapiens

- trichostatin A inhibits the reaction [the compound affects the expression of CX3CL1 mRNA] (PMID 14575637)
- [Asbestos, Serpentine results in increased abundance of [Magnesium co-treated with Chromium co-treated with the compound co-treated with Cobalt]] which results in increased expression of CXCL8 mRNA (PMID 38605572)
- [nickel chloride results in increased abundance of the compound] which results in increased expression of CXCL8 mRNA (PMID 31943712)
- the compound results in increased expression of and results in increased secretion of CXCL8 protein (PMID 23624239)
- Resveratrol inhibits the reaction [[nickel chloride results in increased abundance of the compound] which results in increased expression of CXCL8 mRNA] (PMID 31943712)
- trichostatin A inhibits the reaction [the compound affects the expression of CYP1B1 mRNA] (PMID 14575637)
- trichostatin A inhibits the reaction [the compound affects the expression of CYP24A1 mRNA] (PMID 14575637)
- trichostatin A inhibits the reaction [the compound affects the expression of CYP4A14 mRNA] (PMID 14575637)
- trichostatin A inhibits the reaction [the compound affects the expression of DCAF8L mRNA] (PMID 14575637)
- trichostatin A inhibits the reaction [the compound affects the expression of DCC mRNA] (PMID 14575637)
- trichostatin A inhibits the reaction [the compound affects the expression of DNAAF11 mRNA] (PMID 14575637)
- trichostatin A inhibits the reaction [the compound affects the expression of DPPA2 mRNA] (PMID 14575637)
- the compound results in decreased expression of and results in decreased activity of EHMT2 protein (PMID 16648469)
- trichostatin A inhibits the reaction [the compound affects the expression of ELL2 mRNA] (PMID 14575637)
- trichostatin A inhibits the reaction [the compound affects the expression of EMB mRNA] (PMID 14575637)
- trichostatin A inhibits the reaction [the compound affects the expression of EPHA7 mRNA] (PMID 14575637)
- F12 protein binds to the compound (PMID 23896426)
- F2 protein binds to the compound (PMID 23896426)
- the compound inhibits the reaction [F2 protein results in increased uptake of Barium] (PMID 2125206)
- the compound inhibits the reaction [F2 protein results in increased uptake of Calcium] (PMID 2125206)
- the compound inhibits the reaction [F2 protein results in increased uptake of Cobalt] (PMID 2125206)
- the compound inhibits the reaction [F2 protein results in increased uptake of Manganese] (PMID 2125206)
- trichostatin A inhibits the reaction [the compound affects the expression of FAHD1 mRNA] (PMID 14575637)
- [the compound co-treated with austenitic steel analog] results in increased expression of FAS mRNA (PMID 23638002)
- FGA protein binds to the compound (PMID 23896426)
- FLG protein affects the susceptibility to the compound (PMID 21166815)
- FN1 protein binds to the compound (PMID 23896426)
- trichostatin A inhibits the reaction [the compound affects the expression of FOXB1 mRNA] (PMID 14575637)
- trichostatin A inhibits the reaction [the compound affects the expression of FXYD3 mRNA] (PMID 14575637)
- trichostatin A inhibits the reaction [the compound affects the expression of FZD4 mRNA] (PMID 14575637)
- GC protein binds to the compound (PMID 23896426)
- trichostatin A inhibits the reaction [the compound affects the expression of GEM mRNA] (PMID 14575637)
- trichostatin A inhibits the reaction [the compound affects the expression of GNRHR mRNA] (PMID 14575637)
- trichostatin A inhibits the reaction [the compound affects the expression of GRIA2 mRNA] (PMID 14575637)
- GSN protein binds to the compound (PMID 23896426)
- trichostatin A inhibits the reaction [the compound affects the expression of GSTM3 mRNA] (PMID 14575637)
- [Asbestos, Serpentine results in increased abundance of [Magnesium co-treated with Chromium co-treated with the compound co-treated with Cobalt]] which results in increased phosphorylation of H2AX protein (PMID 38605572)
- trichostatin A inhibits the reaction [the compound affects the expression of H2-T3 mRNA] (PMID 14575637)
- [Arsenic co-treated with the compound] results in increased acetylation of H3-4 protein (PMID 21385672)
- [Arsenic co-treated with the compound] results in increased methylation of H3-4 protein (PMID 21385672)
- HBA2 protein binds to the compound (PMID 23896426)
- HBB protein binds to the compound (PMID 23896426)
- chromium hexavalent ion inhibits the reaction [the compound results in increased stability of and results in increased expression of HIF1A protein] (PMID 19403854)
- ferric sulfate inhibits the reaction [the compound results in increased stability of HIF1A protein] (PMID 16877034)
- ferrous sulfate inhibits the reaction [the compound results in increased expression of HIF1A protein] (PMID 16386771)
- HIF1A mRNA affects the reaction [the compound results in increased expression of KDM3A mRNA] (PMID 20881000)
- HIF1A mRNA affects the reaction [the compound results in increased expression of KDM3A protein] (PMID 20881000)
- HIF1A protein promotes the reaction [the compound results in increased expression of NDRG1 mRNA] (PMID 15341671)
- HIF1A protein promotes the reaction [the compound results in increased expression of NDRG1 protein] (PMID 15341671)
- HIF1A protein promotes the reaction [the compound results in increased expression of SERPINE1 mRNA] (PMID 11504687)
- Iron inhibits the reaction [the compound results in increased stability of HIF1A protein] (PMID 16877034)
- [nickel chloride results in increased abundance of the compound] which results in increased expression of and results in decreased hydroxylation of HIF1A protein (PMID 35504338)
- [the compound co-treated with Arsenic] results in increased expression of HIF1A protein (PMID 16386771)
- [the compound co-treated with Chromium] results in increased expression of HIF1A protein (PMID 16386771)
- the compound results in increased expression of and results in decreased degradation of HIF1A protein (PMID 11504687)
- the compound results in increased stability of and results in increased expression of and results in increased activity of HIF1A protein (PMID 16386771)
- the compound results in increased stability of and results in increased expression of HIF1A protein (PMID 19403854)
- STAT1 protein affects the reaction [chromium hexavalent ion inhibits the reaction [the compound results in increased stability of and results in increased expression of HIF1A protein]] (PMID 19403854)
- U 0126 inhibits the reaction [the compound results in increased expression of HIF1A protein] (PMID 11504687)
- HLA-DRB4 gene polymorphism affects the susceptibility to the compound (PMID 8725357)
- Lipopolysaccharides promotes the reaction [the compound results in increased expression of HMOX1 protein] (PMID 23788629)
- trichostatin A inhibits the reaction [the compound affects the expression of HMX1 mRNA] (PMID 14575637)
- trichostatin A inhibits the reaction [the compound affects the expression of HNF1B mRNA] (PMID 14575637)
- trichostatin A inhibits the reaction [the compound affects the expression of HOXD1 mRNA] (PMID 14575637)
- HP protein binds to the compound (PMID 23896426)
- HPR protein binds to the compound (PMID 23896426)
- HPX protein binds to the compound (PMID 23896426)
- HRG protein binds to the compound (PMID 23896426)
- HRNR protein binds to the compound (PMID 23896426)
- trichostatin A inhibits the reaction [the compound affects the expression of HSPA1L mRNA] (PMID 14575637)
- trichostatin A inhibits the reaction [the compound affects the expression of IBSP mRNA] (PMID 14575637)
- [Asbestos, Serpentine results in increased abundance of [Magnesium co-treated with Chromium co-treated with the compound co-treated with Cobalt]] which results in increased expression of ICAM1 mRNA (PMID 38605572)
- trichostatin A inhibits the reaction [the compound affects the expression of IFNG mRNA] (PMID 14575637)
- trichostatin A inhibits the reaction [the compound affects the expression of IFT27 mRNA] (PMID 14575637)
- IGFALS protein binds to the compound (PMID 23896426)
- IGH protein binds to the compound (PMID 23896426)
- IGHA1 protein binds to the compound (PMID 23896426)
- IGHG4 protein binds to the compound (PMID 23896426)
- IGHM protein binds to the compound (PMID 23896426)
- IGHV3-49 protein binds to the compound (PMID 23896426)
- IGKV1-17 protein binds to the compound (PMID 23896426)
- IGKV3-20 protein binds to the compound (PMID 23896426)
- IGKV3D-15 protein binds to the compound (PMID 23896426)
- IGL protein binds to the compound (PMID 23896426)
- IGLV1-51 protein binds to the compound (PMID 23896426)
- IGLV3-21 protein binds to the compound (PMID 23896426)
- the compound results in increased expression of and results in increased secretion of IL16 protein (PMID 23624239)
- 3-(4-methylphenylsulfonyl)-2-propenenitrile inhibits the reaction [[nickel chloride results in increased abundance of the compound] which results in increased expression of IL1B protein] (PMID 31943712)
- [Asbestos, Serpentine results in increased abundance of [Magnesium co-treated with Chromium co-treated with the compound co-treated with Cobalt]] which results in increased expression of IL1B mRNA (PMID 38605572)
- [Asbestos, Serpentine results in increased abundance of [Magnesium co-treated with Chromium co-treated with the compound co-treated with Cobalt]] which results in increased secretion of IL1B protein (PMID 38605572)
- [nickel chloride results in increased abundance of the compound] which results in increased expression of IL1B protein (PMID 31943712)
- Resveratrol inhibits the reaction [[nickel chloride results in increased abundance of the compound] which results in increased expression of IL1B protein] (PMID 31943712)
- trichostatin A inhibits the reaction [the compound affects the expression of IL2RA mRNA] (PMID 14575637)
- trichostatin A inhibits the reaction [the compound affects the expression of IL36RN mRNA] (PMID 14575637)
- 2-((aminocarbonyl)amino)-5-(4-fluorophenyl)-3-thiophenecarboxamide inhibits the reaction [[the compound co-treated with lipopolysaccharide, E. coli O26-B6] results in increased expression of IL6 mRNA] (PMID 35623502)
- 2-((aminocarbonyl)amino)-5-(4-fluorophenyl)-3-thiophenecarboxamide inhibits the reaction [[the compound co-treated with lipopolysaccharide, E. coli O26-B6] results in increased secretion of IL6 protein] (PMID 35623502)
- [Asbestos, Serpentine results in increased abundance of [Magnesium co-treated with Chromium co-treated with the compound co-treated with Cobalt]] which results in increased expression of IL6 mRNA (PMID 38605572)
- N'-(7-fluoroH-pyrrolo(1,2-a)quinoxalin-4-yl)pyrazine-2-carbohydrazide promotes the reaction [[the compound co-treated with lipopolysaccharide, E. coli O26-B6] results in increased expression of IL6 mRNA] (PMID 35623502)
- N'-(7-fluoroH-pyrrolo(1,2-a)quinoxalin-4-yl)pyrazine-2-carbohydrazide promotes the reaction [[the compound co-treated with lipopolysaccharide, E. coli O26-B6] results in increased secretion of IL6 protein] (PMID 35623502)
- [nickel chloride results in increased abundance of the compound] which results in increased expression of IL6 mRNA (PMID 31943712)
- [the compound co-treated with lipopolysaccharide, E. coli O26-B6] results in increased expression of IL6 mRNA (PMID 35623502)
- [the compound co-treated with lipopolysaccharide, E. coli O26-B6] results in increased secretion of IL6 protein (PMID 35623502)
- [the compound co-treated with Lipopolysaccharides] results in increased secretion of IL6 protein (PMID 22287454)
- Resveratrol inhibits the reaction [[nickel chloride results in increased abundance of the compound] which results in increased expression of IL6 mRNA] (PMID 31943712)
- trichostatin A inhibits the reaction [the compound affects the expression of INHBB mRNA] (PMID 14575637)
- trichostatin A inhibits the reaction [the compound affects the expression of ITGAL mRNA] (PMID 14575637)
- ITIH1 protein binds to the compound (PMID 23896426)
- ITIH2 protein binds to the compound (PMID 23896426)
- ITIH3 protein binds to the compound (PMID 23896426)
- ITIH4 protein binds to the compound (PMID 23896426)
- trichostatin A inhibits the reaction [the compound affects the expression of JAG2 mRNA] (PMID 14575637)
- trichostatin A inhibits the reaction [the compound affects the expression of JAK2 mRNA] (PMID 14575637)
- JCHAIN protein binds to the compound (PMID 23896426)
- trichostatin A inhibits the reaction [the compound affects the expression of KCNMA1 mRNA] (PMID 14575637)
- KDM3A mRNA affects the reaction [the compound results in increased phosphorylation of MAPK1 protein] (PMID 20881000)
- KDM3A mRNA affects the reaction [the compound results in increased phosphorylation of MAPK3 protein] (PMID 20881000)
- KDM3A protein inhibits the reaction [the compound results in increased phosphorylation of MAPK1 protein] (PMID 20881000)
- KDM3A protein inhibits the reaction [the compound results in increased phosphorylation of MAPK3 protein] (PMID 20881000)
- trichostatin A inhibits the reaction [the compound affects the expression of KLRG1 mRNA] (PMID 14575637)
- KNG1 protein binds to the compound (PMID 23896426)
- KRT1 protein binds to the compound (PMID 23896426)
- KRT10 protein binds to the compound (PMID 23896426)
- trichostatin A inhibits the reaction [the compound affects the expression of KRT10 mRNA] (PMID 14575637)
- KRT14 protein binds to the compound (PMID 23896426)
- KRT16 protein binds to the compound (PMID 23896426)
- KRT2 protein binds to the compound (PMID 23896426)
- KRT5 protein binds to the compound (PMID 23896426)
- KRT6C protein binds to the compound (PMID 23896426)
- KRT9 protein binds to the compound (PMID 23896426)
- LBP protein binds to the compound (PMID 23896426)
- trichostatin A inhibits the reaction [the compound affects the expression of LIPA mRNA] (PMID 14575637)
- LRG1 protein binds to the compound (PMID 23896426)
- trichostatin A inhibits the reaction [the compound affects the expression of LY6A mRNA] (PMID 14575637)
- trichostatin A inhibits the reaction [the compound affects the expression of MAFB mRNA] (PMID 14575637)
- trichostatin A inhibits the reaction [the compound affects the expression of MAP4K2 mRNA] (PMID 14575637)
- chromium hexavalent ion inhibits the reaction [the compound results in increased phosphorylation of MAPK1 protein] (PMID 19403854)
- [nickel chloride results in increased abundance of the compound] which results in increased phosphorylation of MAPK1 protein (PMID 30724446)
- SPRY2 mRNA affects the reaction [the compound results in increased phosphorylation of MAPK1 protein] (PMID 20881000)
- SPRY2 protein inhibits the reaction [the compound results in increased phosphorylation of MAPK1 protein] (PMID 20881000)
- chromium hexavalent ion inhibits the reaction [the compound results in increased phosphorylation of MAPK3 protein] (PMID 19403854)
- [nickel chloride results in increased abundance of the compound] which results in increased phosphorylation of MAPK3 protein (PMID 30724446)
- SPRY2 mRNA affects the reaction [the compound results in increased phosphorylation of MAPK3 protein] (PMID 20881000)
- SPRY2 protein inhibits the reaction [the compound results in increased phosphorylation of MAPK3 protein] (PMID 20881000)
- MAPT protein mutant form results in increased susceptibility to the compound (PMID 31953414)
- the compound results in increased expression of and results in increased phosphorylation of MAPT protein (PMID 31953414)
- trichostatin A inhibits the reaction [the compound affects the expression of MARK1 mRNA] (PMID 14575637)
- trichostatin A inhibits the reaction [the compound affects the expression of MCM7 mRNA] (PMID 14575637)
- TP53 protein affects the reaction [the compound results in increased expression of MDM2 mRNA] (PMID 24068677)
- trichostatin A inhibits the reaction [the compound affects the expression of MEF2A mRNA] (PMID 14575637)
- trichostatin A inhibits the reaction [the compound affects the expression of MGP mRNA] (PMID 14575637)
- [Air Pollutants, Occupational results in increased abundance of the compound] which results in increased expression of MIR196B mRNA (PMID 27506416)
- trichostatin A inhibits the reaction [the compound affects the expression of MMP12 mRNA] (PMID 14575637)
- tanespimycin affects the reaction [the compound results in increased activity of MMP2 protein] (PMID 21401309)
- tanespimycin inhibits the reaction [the compound results in increased expression of MMP2 mRNA] (PMID 21401309)
- tanespimycin affects the reaction [the compound results in increased activity of MMP9 protein] (PMID 21401309)
- tanespimycin inhibits the reaction [the compound results in increased expression of MMP9 mRNA] (PMID 21401309)
- trichostatin A inhibits the reaction [the compound affects the expression of MRM3 mRNA] (PMID 14575637)
- trichostatin A inhibits the reaction [the compound affects the expression of MS4A2 mRNA] (PMID 14575637)
- [the compound co-treated with Carbon] results in increased expression of MSRA protein (PMID 25979628)
- Acetylcysteine inhibits the reaction [the compound results in increased expression of MT2A mRNA] (PMID 19097988)
- N,N,N',N'-tetrakis(2-pyridylmethyl)ethylenediamine inhibits the reaction [the compound results in increased expression of MT2A mRNA] (PMID 19097988)
- the compound affects the localization of and results in increased activity of MTF1 protein (PMID 19097988)
- [cobalt ferrite binds to the compound] which results in decreased phosphorylation of MTOR protein (PMID 36073959)
- trichostatin A inhibits the reaction [the compound affects the expression of MTTP mRNA] (PMID 14575637)
- trichostatin A inhibits the reaction [the compound affects the expression of MX1 mRNA] (PMID 14575637)
- trichostatin A inhibits the reaction [the compound affects the expression of MYH3 mRNA] (PMID 14575637)
- trichostatin A inhibits the reaction [the compound affects the expression of MYT1L mRNA] (PMID 14575637)
- trichostatin A inhibits the reaction [the compound affects the expression of NACA mRNA] (PMID 14575637)
- trichostatin A inhibits the reaction [the compound affects the expression of NCOA4 mRNA] (PMID 14575637)
- trichostatin A inhibits the reaction [the compound affects the expression of NCR1 mRNA] (PMID 14575637)
- trichostatin A inhibits the reaction [the compound affects the expression of NDUFB6 mRNA] (PMID 14575637)
- trichostatin A inhibits the reaction [the compound affects the expression of NDUFC2 mRNA] (PMID 14575637)
- NFATC4 mRNA affects the reaction [the compound results in increased expression of PTGS2] (PMID 21486220)
- [nickel chloride results in increased abundance of the compound] which results in increased expression of NFKB1 protein (PMID 30724446)
- [nickel chloride results in increased abundance of the compound] which results in increased expression of NLRP3 protein (PMID 31943712)
- Resveratrol inhibits the reaction [[nickel chloride results in increased abundance of the compound] which results in increased expression of NLRP3 protein] (PMID 31943712)
- trichostatin A inhibits the reaction [the compound affects the expression of NOMO1 mRNA] (PMID 14575637)
- 1,2-Dihydroxybenzene-3,5-Disulfonic Acid Disodium Salt inhibits the reaction [the compound results in decreased expression of [NOS3 protein binds to NOS3 protein]] (PMID 23788629)
- Lipopolysaccharides promotes the reaction [the compound results in decreased expression of [NOS3 protein binds to NOS3 protein]] (PMID 23788629)
- the compound results in decreased expression of [NOS3 protein binds to NOS3 protein] (PMID 23788629)
- trichostatin A inhibits the reaction [the compound affects the expression of NPR1 mRNA] (PMID 14575637)
- ORM2 protein binds to the compound (PMID 23896426)
- [Lead co-treated with Cadmium co-treated with Mercury co-treated with Copper co-treated with Zinc co-treated with Manganese co-treated with Chromium co-treated with the compound] results in increased cleavage of PARP1 protein (PMID 29115570)
- Luteolin inhibits the reaction [[Lead co-treated with Cadmium co-treated with Mercury co-treated with Copper co-treated with Zinc co-treated with Manganese co-treated with Chromium co-treated with the compound] results in increased cleavage of PARP1 protein] (PMID 29115570)
- PARP1 protein modified form binds to the compound (PMID 25549802)
- PGLYRP2 protein binds to the compound (PMID 23896426)
- PLG protein binds to the compound (PMID 23896426)
- trichostatin A inhibits the reaction [the compound affects the expression of POLK mRNA] (PMID 14575637)
- PON1 protein binds to the compound (PMID 23896426)
- the compound results in increased expression of and results in increased secretion of PPBP protein (PMID 23624239)
- PPBP protein binds to the compound (PMID 23896426)
- trichostatin A inhibits the reaction [the compound affects the expression of PRKCZ mRNA] (PMID 14575637)
- PROS1 protein binds to the compound (PMID 23896426)
- trichostatin A inhibits the reaction [the compound affects the expression of PRPF39 mRNA] (PMID 14575637)
- trichostatin A inhibits the reaction [the compound affects the expression of PRSS2 mRNA] (PMID 14575637)
- trichostatin A inhibits the reaction [the compound affects the expression of PTH mRNA] (PMID 14575637)
- trichostatin A inhibits the reaction [the compound affects the expression of PTPN22 mRNA] (PMID 14575637)
- trichostatin A inhibits the reaction [the compound affects the expression of PVT1 mRNA] (PMID 14575637)
- PZP protein binds to the compound (PMID 23896426)
- [the compound co-treated with Lipopolysaccharides] affects the localization of REL protein (PMID 22287454)
- [Asbestos, Serpentine results in increased abundance of [Magnesium co-treated with Chromium co-treated with the compound co-treated with Cobalt]] which results in increased phosphorylation of RELA protein (PMID 38605572)
- [the compound co-treated with Lipopolysaccharides] affects the localization of RELA protein (PMID 22287454)
- trichostatin A inhibits the reaction [the compound affects the expression of RPTN mRNA] (PMID 14575637)
- trichostatin A inhibits the reaction [the compound affects the expression of RRH mRNA] (PMID 14575637)
- trichostatin A inhibits the reaction [the compound affects the expression of SCN1A mRNA] (PMID 14575637)
- the compound binds to and affects the folding of SCO1 protein (PMID 16735468)
- trichostatin A inhibits the reaction [the compound affects the expression of SEC24B mRNA] (PMID 14575637)
- SELENOP protein binds to the compound (PMID 23896426)
- trichostatin A inhibits the reaction [the compound affects the expression of SELP mRNA] (PMID 14575637)
- trichostatin A inhibits the reaction [the compound affects the expression of SEPTIN5 mRNA] (PMID 14575637)
- SERPINA1 protein binds to the compound (PMID 23896426)
- SERPINA3 protein binds to the compound (PMID 23896426)
- SERPINA4 protein binds to the compound (PMID 23896426)
- SERPINA6 protein binds to the compound (PMID 23896426)
- SERPINA7 protein binds to the compound (PMID 23896426)
- SERPINC1 protein binds to the compound (PMID 23896426)
- SERPIND1 protein binds to the compound (PMID 23896426)
- Magnesium Chloride affects the reaction [the compound binds to SERPINE1 protein] (PMID 21280128)

Compound: Nickel (MeSH D009532)
